Putative glyceraldehyde-3-phosphate dehydrogenase C (gapC, UniProt P33898); also called GAPDH-C

Organism: Escherichia coli K-12 MG1655
Location: Cytoplasm (Potential)
General function: Carbohydrate transport and metabolism
Specific function: D-glyceraldehyde 3-phosphate + phosphate + NAD(+) = 3-phospho-D-glyceroyl phosphate + NADH

Metabolites:
3-phospho-D-glyceroyl phosphate; D-Glyceraldehyde 3-phosphate; Inorganic phosphate; NAD; NADH

Gene Ontology:
Function: binding; catalytic activity; glyceraldehyde-3-phosphate dehydrogenase activity; NAD or NADH binding; nucleotide binding; oxidoreductase activity; oxidoreductase activity, acting on the aldehyde or oxo group of donors; oxidoreductase activity, acting on the aldehyde or oxo group of donors, NAD or NADP as acceptor
Process: alcohol metabolic process; glucose metabolic process; hexose metabolic process; metabolic process; monosaccharide metabolic process; oxidation reduction; small molecule metabolic process

References:
PMID 9097039, PMID 9278503, PMID 9622357, PMID 16738553, PMID 1917845, PMID 9019141, PMID 3780374, PMID 2836696